Cytochrome P450 monooxygenase htyF (gene HTYF, UniProt K0E690, HMDBP12307); also called L-homotyrosine biosynthetic cluster protein A

Organism: Aspergillus sp. ATCC 58397
EC: 1.-.-.-
Specific function: Cytochrome P450 monooxygenase; part of the gene cluster that mediates the de novo generation of L-homotyrosine from acetyl-CoA and 4-hydroxyphenyl-pyruvate (PubMed:22998630). L-homotyrosine is a building block of echinocandin B, a fungal lipidated cyclic hexapeptide that acts as an antifungal agent (PubMed:22998630). L-homotyrosine 4-hydroxyphenyl-pyruvate first undergoes an aldol-type condensation by htyA with the C-2 of acetyl-CoA followed by the release of CoA to form 2-(4-hydroxybenzyl)-malate (PubMed:22998630). This is followed by isomerization of 2-(4-hydroxy-benzyl)-malate to 3-(4-hydroxybenzyl)-malate by htyD (PubMed:22998630). Thereafter, 3-(4-hydroxybenzyl)-malate undergoes decarboxylation and oxidation to form 2-oxo-4-(4-hydroxybenzyl)butanoic acid, coupled to reduction of NAD(+) to NADH by htyC (PubMed:22998630). The product then undergoes transamination catalyzed by htyB to form L-homotyrosine (PubMed:22998630).
Domains: p450 (PF00067)

Associated metabolites:
4-Hydroxybenzyl; Echinocandin B

Gene Ontology:
Cellular component: integral to membrane
Molecular function: oxidoreductase activity, acting on paired donors, with incorporation or reduction of molecular oxygen; heme binding; monooxygenase activity; iron ion binding

References:
PMID 22998630